RHEA:75067: Rb(+)(in) + 2 hydrogencarbonate(in) + chloride(out) = Rb(+)(out) + 2 hydrogencarbonate(out) + chloride(in)

Left side:
- Rb(+) [rubidium(1+)] (inside): CHEBI:49847; formula Rb, charge 1; SMILES [Rb+]
- chloride (outside): CHEBI:17996; formula Cl, charge -1; SMILES [Cl-]
- 2 x hydrogencarbonate (inside): CHEBI:17544; formula CHO3, charge -1; SMILES O=C([O-])O
Right side:
- Rb(+) [rubidium(1+)] (outside): CHEBI:49847; formula Rb, charge 1; SMILES [Rb+]
- chloride (inside): CHEBI:17996; formula Cl, charge -1; SMILES [Cl-]
- 2 x hydrogencarbonate (outside): CHEBI:17544; formula CHO3, charge -1; SMILES O=C([O-])O
Reaction SMILES (left to right): [Rb+].O=C([O-])O.O=C([O-])O.[Cl-]>>[Rb+].O=C([O-])O.O=C([O-])O.[Cl-]
Status: approved, transport across a membrane, chemically balanced.

Enzymes curated in Swiss-Prot (4 proteins, 4 organisms):
- Mus musculus (Mouse): Slc4a9, Anion exchange protein 4 (A0A494BA31; experimental; PMID:27114614)
- Homo sapiens (Human): SLC4A9, Anion exchange protein 4 (Q96Q91; by similarity)
- Oryctolagus cuniculus (Rabbit): SLC4A9, Anion exchange protein 4 (Q9GKY1; by similarity)
- Rattus norvegicus (Rat): Slc4a9, Anion exchange protein 4 (Q8K4V2; by similarity)

Literature: PMID:27114614
